Organism: Clostridioides difficile (strain 630) (Peptoclostridium difficile)

Sub-pathway: (R)-pantoate from 3-methyl-2-oxobutanoate
Step 1 of 2: 3-methyl-2-oxobutanoate hydroxymethyltransferase, gene panB (CD630_15130), UniProt Q18C32, EC 2.1.2.11
  (6R)-5,10-methylene-5,6,7,8-tetrahydrofolate + 3-methyl-2-oxobutanoate + H2O = 2-dehydropantoate + (6S)-5,6,7,8-tetrahydrofolate [RHEA:11824]
  Cofactors: Mg(2+)
  Location: Cytoplasm
  Function: Catalyzes the reversible reaction in which hydroxymethyl group from 5,10-methylenetetrahydrofolate is transferred onto alpha-ketoisovalerate to form ketopantoate.
  Evidence for the pathway: by sequence model

Sub-pathway: (R)-pantothenate from (R)-pantoate and beta-alanine
Step 1 of 1: Pantothenate synthetase, gene panC (CD630_15120), UniProt Q18C33, EC 6.3.2.1
  (R)-pantoate + beta-alanine + ATP = (R)-pantothenate + AMP + diphosphate + H(+) [RHEA:10912]
  Location: Cytoplasm
  Evidence for the pathway: by sequence model

Pathway: (R)-pantothenate biosynthesis (cofactor biosynthesis) in Clostridioides difficile (strain 630) (Peptoclostridium difficile).
